Pathway figure: TGFB1 Smad signaling pathway contributes to HTS
Paper: The molecular mechanism of hypertrophic scar. Zhensen Zhu, et al. J Cell Commun Signal. 2013 Dec;7(4):239-252. PMC3889252, Fig. 4

Caption: The TGF-β1 Smad signaling pathway contributes to HTS. TGF-βRI is activated after TGF-β1 binds to TGF-βRII. R-SMADs are then phosphorylated by ALK1 and ALK 5, two isoforms of TGF-βRI. The activated R-SMADs bind with Smad 4 and then translocate into nucleus and act as transcription factors. I-SMADs antagonize the effects of the R-SMADs and Co-SMADs
